LIG4 (ligase IV, DNA, ATP-dependent)
Signalling relations curated in SPIKE. Organism: Homo sapiens.

- Member of: APTX-XRCC4-LIG4 (complex); Lig_IV - XRCC4 (complex); NHEJ secondary complex (complex); NHEJ (complex)
- Upstream: IRF1 activates (+) LIG4 by transcription regulation [Frontini 2009, PMID 19129219]
- Downstream: LIG4 activates (+) Damage processing by transcription regulation [Burma 2006, PMID 16822724]
- Interacts with: APLF [PMID 17396150]; XRCC4 (Y2H) [PMID 17145710]; End of the repair process [PMID 17887919]; PNKP (Y2H) [PMID 17145710, 17353931]; NONO (IP) [PMID 20421735]